Curated chemical-gene interactions, Comparative Toxicogenomics Database
Organism: Homo sapiens

The compound results in increased expression of mRNA:
- CYP1A1, CYP1A2, CYP1B1, NQO1 (PMID 17253728)

Compound: naphtho(2,3-a)pyrene (MeSH C501268)
